Glycan: (Gal)2 (GalNAc)2 (Glc)1
KEGG glycan G06628

## Properties
- Mass: 910.8
- Composition: (Gal)2 (GalNAc)2 (Glc)1

## Cross-references
- CCSD
- :
- 2605
- 8555
- 8675
- 9027
- 10984
- 11135
- 11275
- 11498
- 12818
- 18541
- 30373
- 31092
- 43532
- GlyTouCan:
- G96428WC
- JCGGDB:
- JCGG-STR012602

## References
- Wu AM. Carbohydrate structural units in glycoproteins and polysaccharides as important ligands for Gal and GalNAc reactive lectins. J Biomed Sci 10:676-88 (2003) PMID:14631106
